MNXR185433: reaction in the MetaNetX namespace

Reaction: diphosphate + Protein-S-farnesyl-L-cysteines = (2E,6E)-farnesyl diphosphate + H(+) + PROT-CYS
Mass and charge balanced.

The same reaction in each source database:
- ModelSEED rxn43919: Farnesyldiphosphate + PROT-CYS = PPi + H+ + Protein-S-farnesyl-L-cysteines
